The NanoArchetectonic-Electron Shuttle (NA-ES) Family (TC 2.B.137)

Transporter Classification Database family. Class 2: Electrochemical Potential-driven Transporters; subclass 2.B: Nonribosomally synthesized porters.

The NanoArchetectonic-Electron Shuttle (NA-ES) Family Enhanced bioenergy anabolism through transmembrane redox reactions can occur in artificial systems. Wang et al. 2024 explored synthetic electron shuttles to activate transmembrane chemo-enzymatic cascade reactions in a mitochondria-like nanoarchitecture for augmenting bioenergy anabolism. In this case, a dendritic mesoporous silica microparticle as inner compartment possesses higher load capacity of NADH as a proton source and allows faster mass transfer. In addition, the outer compartment ATP synthase-reconstituted proteoliposomes can be incorporated. Like natural enzymes in the mitochondrion respiratory chain, a small synthetic electron shuttle embedded in the lipid bilayer can mediate transmembrane redox reactions to convert NADH into NAD+ and a proton. These facilitate an enhanced outward proton gradient to drive ATP synthase to rotate for catalytic ATP synthesis with improved performance in a sustainable manner. This work opens a new avenue to achieve enhanced bioenergy anabolism by utilizing a synthetic electron shuttle and tuning inner nanostructures, holding great promise in wide-range ATP-powered bioapplications (Wang et al. 2024).